# TRA2A
Organism: Homo sapiens
Identifier: Q13595
Protein name: Transformer-2 protein homolog alpha

Regulation collected from pathway and interaction resources:
1. FOXP3 (Forkhead box protein P3) regulates transcription of TRA2A [HTRIdb; PMID 20554955]
2. Binding partners, no direction known: RNPS1 [HINT, HuRI, IntAct; PMID 33961781, 32296183]; SRPK2 [HINT, InnateDB, IntAct; PMID 23602568, 32707033, 33961781]; YTHDC1 [HINT, Lit-BM-17; PMID 33961781, 21988832, 26186194]; YWHAG [DOMINO, HINT, HPRD, IntAct, SPIKE; PMID 15324660, 17353931, 33961781]

Intercellular roles and location: intracellular